Pathway: L-arginine biosynthesis
Organism: Gloeobacter violaceus (strain ATCC 29082 / PCC 7421)

Class: Amino-acid biosynthesis

Sub-pathway: L-arginine from L-ornithine and carbamoyl phosphate
Step 1 of 3: Ornithine carbamoyltransferase, gene argF (gll3101), UniProt Q7NGR7, EC 2.1.3.3
  carbamoyl phosphate + L-ornithine = L-citrulline + phosphate + H(+) [RHEA:19513]
  Location: Cytoplasm
  Evidence for the pathway: by sequence model
Step 2 of 3: Argininosuccinate synthase, gene argG (glr2933), UniProt Q7NCP5, EC 6.3.4.5
  L-citrulline + L-aspartate + ATP = 2-(N(omega)-L-arginino)succinate + AMP + diphosphate + H(+) [RHEA:10932]
  Location: Cytoplasm
  Evidence for the pathway: by sequence model
Step 3 of 3: Argininosuccinate lyase, gene argH (gll1051), UniProt Q7NLS0, EC 4.3.2.1
  2-(N(omega)-L-arginino)succinate = fumarate + L-arginine [RHEA:24020]
  Location: Cytoplasm
  Evidence for the pathway: by sequence model

Sub-pathway: L-ornithine and N-acetyl-L-glutamate from L-glutamate and N(2)-acetyl-L-ornithine (cyclic)
Step 1 of 1: Arginine biosynthesis bifunctional protein ArgJ, gene argJ (glr4034), UniProt Q7NE46, EC 2.3.1.35, 2.3.1.1
  N(2)-acetyl-L-ornithine + L-glutamate = N-acetyl-L-glutamate + L-ornithine [RHEA:15349]
  L-glutamate + acetyl-CoA = N-acetyl-L-glutamate + CoA + H(+) [RHEA:24292]
  Location: Cytoplasm
  Evidence for the pathway: by sequence model

Sub-pathway: N(2)-acetyl-L-ornithine from L-glutamate
Step 1 of 4: Arginine biosynthesis bifunctional protein ArgJ, gene argJ (glr4034), UniProt Q7NE46, EC 2.3.1.35, 2.3.1.1
  N(2)-acetyl-L-ornithine + L-glutamate = N-acetyl-L-glutamate + L-ornithine [RHEA:15349]
  L-glutamate + acetyl-CoA = N-acetyl-L-glutamate + CoA + H(+) [RHEA:24292]
  Location: Cytoplasm
  Function: Catalyzes two activities which are involved in the cyclic version of arginine biosynthesis: the synthesis of N-acetylglutamate from glutamate and acetyl-CoA as the acetyl donor, and of ornithine by transacetylation between N(2)-acetylornithine and glutamate.
  Evidence for the pathway: by sequence model
Step 2 of 4: Acetylglutamate kinase, gene argB (gll3931), UniProt Q7NEE9, EC 2.7.2.8
  N-acetyl-L-glutamate + ATP = N-acetyl-L-glutamyl 5-phosphate + ADP [RHEA:14629]
  Location: Cytoplasm
  Function: Catalyzes the ATP-dependent phosphorylation of N-acetyl-L-glutamate.
  Evidence for the pathway: by sequence model
Step 3 of 4: N-acetyl-gamma-glutamyl-phosphate reductase, gene argC (glr4010), UniProt Q7NE70, EC 1.2.1.38
  N-acetyl-L-glutamate 5-semialdehyde + phosphate + NADP(+) = N-acetyl-L-glutamyl 5-phosphate + NADPH + H(+) [RHEA:21588]
  Location: Cytoplasm
  Function: Catalyzes the NADPH-dependent reduction of N-acetyl-5-glutamyl phosphate to yield N-acetyl-L-glutamate 5-semialdehyde.
  Evidence for the pathway: by sequence model
Step 4 of 4: Acetylornithine aminotransferase, gene argD (glr0547), UniProt Q7NN66, EC 2.6.1.11
  N(2)-acetyl-L-ornithine + 2-oxoglutarate = N-acetyl-L-glutamate 5-semialdehyde + L-glutamate [RHEA:18049]
  Cofactors: pyridoxal 5'-phosphate
  Location: Cytoplasm
  Evidence for the pathway: by sequence model
